Organism: Bos taurus
Type: enzyme
EC: 2.1.1.57
General function: Involved in methyltransferase activity

Associated metabolites
trans-Aconitic acid

Protein: FTSJD2 protein (gene FTSJD2, UniProt A2VE39, BMDBP01764)